ModelSEED biochemistry: EC 2.A.19

3 reactions.

rxn05514 | calcium transport in/out via proton antiporter | Ca2+ [inside] + H+ [outside] <=> Ca2+ [outside] + H+ [inside] | EC 2.A.19.-.-; BiGG CA2t3pp, CAt4, CAt4i; also called calcium (Ca+2) transport out via proton antiport
rxn08185 | calcium (Ca+2) transport out via proton antiport (periplasm) | Ca2+ [inside] + H+ [outside] <=> Ca2+ [outside] + H+ [inside] | EC 2.A.19.-.-; BiGG CA2t3pp, CAt4, CAt4i; also called calcium (Ca+2) transport out via proton antiport; calcium transport in/out via proton antiporter; obsolete duplicate of rxn05514, rxn29257
rxn29257 | TRANS-RXNBWI-115525.ce.maizeexp.CA+2_CA+2 | Ca2+ [outside] + H+ [inside] <=> Ca2+ [inside] + H+ [outside] | EC 2.A.19.-.-; BiGG CA2t3pp, CAt4, CAt4i; also called calcium (Ca+2) transport out via proton antiport; calcium transport in/out via proton antiporter; obsolete duplicate of rxn05514, rxn08185